Target: TNFAIP1
Organism: Homo sapiens
Identifier: Q13829
Protein name: BTB/POZ domain-containing adapter for CUL3-mediated RhoA degradation protein 2

Regulation collected from pathway and interaction resources:
1. CUL3 (Cullin-3) activates TNFAIP1 [HINT, IntAct, SIGNOR; PMID 33961781, 34591642, 25416956, 19782033]
2. CSNK2A1 (Casein kinase II subunit alpha) activates TNFAIP1 [HPRD, PhosphoSite, SIGNOR, iPTMnet, phosphoELM; PMID 19851886]
3. EPHA2 (Ephrin type-A receptor 2) acts on TNFAIP1 [HPRD, PhosphoPoint; PMID 7536959]
4. hsa-miR-373-3p targets the mRNA of TNFAIP1 [miRTarBase, miRecords; PMID 24179536, 15685193]
5. hsa-miR-372-3p targets the mRNA of TNFAIP1 [miRTarBase, ncRDeathDB; PMID 23242208]
6. hsa-miR-372-5p targets the mRNA of TNFAIP1 [ncRDeathDB; PMID 23242208]
7. Phosphorylation at Ser278 by CSNK2A1 [HPRD, PhosphoSite, phosphoELM]
8. Phosphorylation at Ser280 by CSNK2A1 [HPRD, PhosphoSite, SIGNOR, phosphoELM; PMID 19851886]
9. Binding partners, no direction known: ARMC7 [HuRI, IntAct; PMID 25416956, 32296183]; CSNK2B [HINT, Lit-BM-17; PMID 19851886, 31901862]; EXOSC5 [HuRI, IntAct; PMID 25416956, 32296183]; KCTD10 [HINT, HuRI, IntAct, Lit-BM-17; PMID 22810651, 33961781, 32296183, 26186194]; KCTD13 [HINT, HuRI, IntAct; PMID 19615732, 33961781, 25416956, 32296183]; POLR1C [HuRI, IntAct; PMID 21988832, 25416956, 32296183]; RHOB [BioGRID, InnateDB, Lit-BM-17, SPIKE; PMID 33159672, 19637314]; TNFAIP1 [HPRD, HuRI, IntAct; PMID 11591653, 25416956, 32296183]; ZMYND19 [HuRI, IntAct; PMID 32296183]

Intercellular roles and location: intracellular